MNXR196274: UDP-alpha-D-galactose:soyasapogenol B 3-O-glucuronide beta-D-galactosyltransferase

Reaction: UDP (MNXM1102128) + soyasaponin III (MNXM1371479) + H(+) (MNXM1) = UDP-alpha-D-galactose (MNXM1104754) + soyasapogenol B 3-O-beta-D-glucuronate (MNXM2728)
Mass and charge balanced.
Compounds:
- UDP (MNXM1102128; chebi:58223), C9H11N2O12P2, charge -3, SMILES O=C1C=CN([C@@H]2O[C@H](COP(=O)([O-])OP(=O)([O-])[O-])[C@@H](O)[C@H]2O)C(=O)N1
- soyasaponin III (MNXM1371479; chebi:62911), C42H67O14, charge -1, SMILES CC1(C)C[C@@H](O)[C@]2(C)CC[C@]3(C)C(=CC[C@@H]4[C@@]5(C)CC[C@H](O[C@@H]6O[C@H](C(=O)[O-])[C@@H](O)[C@H](O)[C@H]6O[C@@H]6O[C@H](CO)[C@H](O)[C@H](O)[C@H]6O)[C@](C)(CO)[C@@H]5CC[C@]43C)[C@@H]2C1
- H(+) (MNXM1; mnx:PROTON), H, charge 1, SMILES [H+]
- UDP-alpha-D-galactose (MNXM1104754; chebi:66914), C15H22N2O17P2, charge -2, SMILES O=C1C=CN([C@@H]2O[C@H](COP(=O)([O-])OP(=O)([O-])O[C@H]3O[C@H](CO)[C@H](O)[C@H](O)[C@H]3O)[C@@H](O)[C@H]2O)C(=O)N1
- soyasapogenol B 3-O-beta-D-glucuronate (MNXM2728; chebi:62441), C36H57O9, charge -1, SMILES CC1(C)C[C@@H](O)[C@]2(C)CC[C@]3(C)C(=CC[C@@H]4[C@@]5(C)CC[C@H](O[C@@H]6O[C@H](C(=O)[O-])[C@@H](O)[C@H](O)[C@H]6O)[C@](C)(CO)[C@@H]5CC[C@]43C)[C@@H]2C1
EC numbers: 2.4.1.272 (soyasapogenol B glucuronide galactosyltransferase)

The same reaction in each source database:
- KEGG R09753 (UDP-alpha-D-galactose:soyasapogenol B 3-O-glucuronide beta-D-galactosyltransferase): UDP-alpha-D-galactose + Soyasapogenol B 3-O-D-glucuronide <=> UDP + Soyasaponin III
- MetaCyc RXN-12319: UDP-alpha-D-galactose + soyasapogenol B-3-O-beta-glucuronide => H+ + UDP + soyasaponin III
- Rhea 31487: soyasapogenol B 3-O-beta-D-glucuronate + UDP-alpha-D-galactose = soyasaponin III + UDP + H(+)
